NEK2 (Homo sapiens): relations recorded in PhosphoSitePlus

NEK2 controls phosphorylation of CD274 [PMID 34315872]; CEP250 [PMID 21076410, 21712546, 21723128, 23749302, 25660448, 32606248]; CNTROB [PMID 23291182]; DVL3 [PMID 23186163, 24670416, 24993822, 25159151, 27486244]; EEF2 [PMID 23184662, 23186163, 23749302, 30218597]; FANCA [PMID 23806870]; GAS2L1 [PMID 18088087, 18220336, 19276368, 19690332, 22424773, 23186163 and 4 more]; LRRC45 [PMID 21712546, 24035387, 24719451, 27251275]; NDC80 [PMID 12386167, 18297113, 21832156, 24662830, 26595804, 27764815]; NPM1 [PMID 16565220, 16944950, 17287340, 17446864, 17924679, 18220336 and 58 more]; OLA1 [PMID 37481721]; PPP1CC [PMID 10880350, 18669648, 21983960, 23312004, 24275569]; SGO1 [PMID 17621308, 18669648, 19276368, 20068231, 20686112, 21983960 and 7 more]; TERF1 [PMID 28216227]; TP53 [PMID 1406679, 7596441, 8327466, 9254608, 10644693, 10656795 and 57 more]; TRIOBP [PMID 24692559]; YAP1 [PMID 18669648, 20736484, 21712546, 24782546, 25159151, 26933062 and 1 more].
NEK2 has its phosphorylation controlled by STK3 [PMID 17197699, 21076410, 21857030, 22067460, 24719451, 27251275].